TMOD2 (Homo sapiens): relations recorded in Comparative Toxicogenomics Database
This database curates links between chemicals and genes. Its gene-to-gene pairs are inferred by rule, often only because both genes are linked to the same chemical, so the cited papers may not show a direct effect.

TMOD2 has its expression controlled by INS [PMID 28628672]; NOG [PMID 27188386].
TMOD2 has its state changed by ABCB1 [PMID 25728017, 28903495]; ALAD [PMID 16341691, 19515364, 20510440, 28903495, 30025905, 30081045]; ALDH2 [PMID 28212632, 28903495]; BACH1 [PMID 28903495, 36096218]; GCLM [PMID 25728017, 28903495]; GSTT1 [PMID 25728017, 28903495]; HECTD4 [PMID 28212632, 28903495]; MT2A [PMID 22005883, 28903495]; MYL2 [PMID 28212632, 28903495]; SLC11A2 [PMID 25483413, 28903495]; SLC4A7 [PMID 17687451, 28903495]; STIM1 [PMID 1309948, 2457808, 2844759, 5961668, 6218823, 8107964 and 52 more]; TRPC1 [PMID 1309948, 2457808, 2844759, 5961668, 6218823, 8107964 and 52 more]; VDR [PMID 19515364, 20692022, 23433214, 28903495].
TMOD2 is affected by 3-isobutyl-1-methyl-7H-xanthine [PMID 28628672]; CGP 52608 [PMID 28238834]; Docetaxel [PMID 33770205]; N(alpha)-methyl-L-tryptophan [PMID 31054353]; Resveratrol [PMID 23557933]; S-(1,2-dichlorovinyl)-L-cysteine [PMID 35811015]; Zinc deficiency [PMID 18356318]; acrylamide [PMID 32763439]; aflatoxin B1 [PMID 27153756]; benzo[a]pyrene [PMID 22316170, 22610609, 27901495]; bisphenol A [PMID 25181051, 27156127, 28628672, 30816183, 32156529, 32528016 and 2 more]; butyric acid [PMID 33770205, 34581912]; cisplatin [PMID 27392435]; cyclosporin A [PMID 27989131]; dexamethasone [PMID 28628672]; dorsomorphin [PMID 27188386]; indometacin [PMID 28628672]; lariciresinol [PMID 27417256]; lead(0) [PMID 28903495]; levonorgestrel [PMID 19074003]; mercury dibromide [PMID 26272509]; methylisothiazolinone [PMID 31629900]; methylmercury chloride [PMID 28001369]; nickel atom [PMID 25583101]; nickel sulfate [PMID 22714537].
TMOD2 is affected by panobinostat [PMID 26272509, 27188386]; phenylmercury acetate [PMID 27188386]; potassium chromate [PMID 22714537]; sodium arsenite [PMID 22714537, 28589171, 36209798]; sulforaphane [PMID 26833863]; sunitinib [PMID 31533062]; testosterone undecanoate [PMID 19074003]; thimerosal [PMID 16870260]; trichostatin A [PMID 24935251, 26272509, 27188386, 28542535]; valproic acid [PMID 23179753, 24383497, 24935251, 25979313, 26272509, 27188386 and 2 more].
TMOD2 is in a complex with ESR1; RORA.